EC 3.6.4.13: RNA helicase (BRENDA) (part 1 of 13)
Reaction: a nucleoside triphosphate + H2O = a nucleoside diphosphate + phosphate
Class: Hydrolases > Acting on acid anhydrides > Acting on acid anhydrides to facilitate cellular and subcellular movement
Synonyms: 1a NTPase/helicase, AtHELPS, ATP/dATP-dependent RNA helicase, ATPase, ATPase/helicase, ATPase/RNA helicase, AtRH3, BmL3-helicase, BMV 1a protein, Brr2p, Cbu_0670, ChlR1 helicase, CrhR, DBP2, DbpA, DDX17, DDX19, DDX19B, DDX21, DDX21 RNA helicase, DDX25, DDX3, DDX3X, DDX3Y, DDX4, DDX5, DDX58, DEAD box helicase, DEAD box RNA helicase, DEAD-box helicase, DEAD-box protein DED1, DEAD-box RNA helicase, DEAD-box rRNA helicase, DEAH box protein 34, DEAH-box protein 2, DEAH-box RNA helicase, DED1, DENV NS3H, DEx(H/D)RNA helicase, DEXD/H-box RNA helicase, dexh helicase, DExH protein RNA helicase A, DHX34, DHX36, DHX9, Dhx9/RNA helicase A, EhDEAD1, EhDEAD1 RNA helicase, eIF4A, eIF4A helicase, eIF4AIII, eukaryotic initiation factor eIF 4A, FRH, FRQ-interacting RNA helicase, gonadotropin-regulated testicular RNA helicase, GRTH, GRTH/DDX25, HCV NS3 helicase, HEL-1, helicase, helicase 1, helicase B, helicase/nucleoside triphosphatase, HRpA, KOKV helicase, Lmo1722, mitochondrial DEAD-box RNA helicase, Mss116p, mtr4, Mtr4p, NA-helicase, non structural protein 3, non-structural 3, non-structural protein 3, non-structural protein 3 protein, nonstructural protein 3, NPH-II, NS3, NS3 ATPase/helicase, NS3 helicase, NS3 NTPase/helicase, NS3 protein, NTPase/helicase, nucleoside 5'-triphosphatase, nucleoside triphosphatase/helicase, nucleoside triphosphatase/RNA helicase and 5'-RNA triphosphatase, p54 RNA helicase, p68 RNA helicase, protein NS3, Prp5, RH22, RHA, RhlB, RIG-I, RNA DEAD-box helicase, RNA helicase, RNA helicase A, RNA helicase CrhR, RNA helicase DDX3, RNA helicase Ddx39, RNA helicase DDX6, RNA helicase DHX34, RNA helicase HEL-1, RNA helicase Hera, RNA Helicase p68, RNA helicase RHAU, RNA splicing effector, RNA-dependent ATPase, RNA-dependent NTPase/helicase, RNA-helicase, RTPase, slr0083, SpolvlgA, Supv3L1, TaRH1, TGBp1 NTPase/helicase domain, Tk-DeaD, Triticum aestivum RNA helicase, Upf1, Vasa, VRH1, YxiN, ZmRH3, ZmRH3A, ZmRH3B
BRENDA pathways: oxidative phosphorylation
KEGG pathways: Biosynthesis of secondary metabolites; Purine metabolism; Pyrimidine metabolism
MetaCyc pathways: ATP biosynthesis; UTP and CTP dephosphorylation I; pyrimidine deoxyribonucleotides biosynthesis from CTP; pyrimidine deoxyribonucleotides de novo biosynthesis I; pyrimidine deoxyribonucleotides de novo biosynthesis III; pyrimidine deoxyribonucleotides de novo biosynthesis IV

Protein:
- Kokobera virus, Thermus thermophilus, Escherichia coli, Hepacivirus C, Entamoeba histolytica, Homo sapiens, Vaccinia virus, Poa semilatent virus, potato virus X, Brugia malayi, Dengue virus, Bacillus subtilis, Thermococcus kodakarensis, Mus musculus, Neurospora sp., Synechocystis sp. PCC 6803, Human immunodeficiency virus 1, West Nile virus, Synechocystis sp., Lytechinus variegatus, Patiria miniata, Strongylocentrotus purpuratus, Arabidopsis thaliana, Borreliella burgdorferi, Neurospora crassa, Yellow fever virus [De Colibus 2007, Rudolph 2009, Diges 2005, Frick 2007, Lopez-Camarillo 2008, Lee 1992, Shuman S. 1993, Flores-Rozas 1993, Leshchiner 2006, Talavera 2005, Henn 2008, Gross 1998, Välineva 2006, Singh 2009, Lescar 2008, Borowski 2008, Mukovnya 2008, Worrall 2008, Theissen 2008, Shimada 2009, Tani 2010, Tang 2009, Hahn 2010, Sato 2010, Wang 2009b]
- further papers [Shi 2010, Prakash 2010, Bolinger 2010, Despins 2010, Carter 2010, Sireesha 2012, Yajima 2011, Xu 2011, Ranji 2011, Rowland 2011, Booy 2012, Chi 2012, Salman-Dilgimen 2011, Manojlovic 2012, Leitao 2015]
- WNV; West Nile virus, West Nile virus WNV [Feito 2008]
- i.e. BMV; Brome mosaic virus [Wang 2005]
- i.e. DEN2; Dengue virus type 2 [Yon 2005]
- i.e. DNV; Dengue virus [Xu 2005]
- i.e. HCV; Hepacivirus C [Kyono 2003]
- isolate H; Hepacivirus C [Leitao 2015]
- recombinant HCV helicase constructs, nonstructural protein 3; Hepacivirus C [Belon 2009]
- serotype 2, PL046 strain; Dengue virus, Dengue virus PL046 [Wang 2009a]
- serotype 4; Dengue virus [Luo 2008]
- transgenic; Mus musculus [Tsai-Morris 2010]
- viral genotype 1a, version H77; Hepacivirus C [Beran 2008]
- A0A0H3K9R1; Staphylococcus aureus Newman [Kim 2016]
- A0A0H3K9R1, cshA (Q7A4G0); Staphylococcus aureus [Kim 2016]
- AQR (O60306); Homo sapiens [De 2015]
- bel (Q9VHP0) (several strains); Drosophila melanogaster [Cusumano 2019]
- BRR2 (P32639); Saccharomyces cerevisiae, Saccharomyces cerevisiae ATCC 204508 [Absmeier 2016]
- cshA (Q2FWH5); Staphylococcus aureus, Staphylococcus aureus NCTC 8325 [Giraud 2015]
- cshA (Q7A4G0); Staphylococcus aureus N315 [Kim 2016]
- cshA (Q99SH6); Staphylococcus aureus, Staphylococcus aureus ATCC 700699, Staphylococcus aureus Mu50 [Chen 2018]
- dbpA (P21693); Escherichia coli [Moore 2017]
- DDX11 (Q96FC9) (gene ChlR1 or DDX11); Homo sapiens [Guo 2015]
- Ddx17 (Q501J6), Ddx5 (Q61656); Mus musculus [Giraud 2018]
- Ddx17 (Q501J6), Ddx5 (Q61656), Ddx25 (Q9QY15); Mus musculus [Abdelhaleem 2005]
- DDX19B (Q9UMR2); Homo sapiens [Collins 2009]
- DDX21 (Q9NR30); Homo sapiens [Chen 2014]
- Ddx25 (Q9QY16); Rattus norvegicus [Abdelhaleem 2005]
- DDX25 (Q9UHL0); Homo sapiens [Gutti 2008]
- ddx27 (Q6DRN0); Danio rerio [Bennett 2018]
- ddx39a.S (Q7ZX48); Xenopus laevis [Wilson 2010]
- DDX3X (O00571); Homo sapiens [Rodamilans 2007]
- DDX3X (O00571), DDX3Y (O15523), DDX4 (Q9NQI0), DDX25 (Q9UHL0); Homo sapiens [Abdelhaleem 2005]
- Ddx3x (Q62167); Mus musculus [Szappanos 2018]
- DDX5 (P17844); Homo sapiens [Choi 2012, Kar 2011, Hashemi 2019]
- DDX5 (P17844), DDX17 (Q92841); Homo sapiens [Giraud 2018]
- DDX6 (P26196); Homo sapiens [Minshall 2009]
- Ddx6 (P54823); Mus musculus [Nicklas 2015]
- deaD (P0A9P6); Escherichia coli [Xu 2017]
- deaD (Q9I003); Pseudomonas aeruginosa, Pseudomonas aeruginosa 1C, Pseudomonas aeruginosa ATCC 15692, Pseudomonas aeruginosa CIP 104116, Pseudomonas aeruginosa DSM 22644, Pseudomonas aeruginosa JCM 14847, Pseudomonas aeruginosa LMG 12228, Pseudomonas aeruginosa PRS 101 [Intile 2015]
- DED1 (P06634); Saccharomyces cerevisiae, Saccharomyces cerevisiae ATCC 204508 [Yang 2005, Cordin 2004, Aryanpur 2019]
- DHX16 (O60231); Homo sapiens [Imamura 1998]
- DHX34 (Q14147); Homo sapiens [Hug 2014]
- DHX8 (Q14562); Homo sapiens [Felisberto-Rodrigues 2019]
- Dhx9 (O70133); Mus musculus [Leone 2017]
- DHX9 (Q08211); Homo sapiens [Schuetz 2010, Xing 2014, Erkizan 2015, Xie 2018]
- EIF4A1 (P29562); Oryctolagus cuniculus [Rogers 2001]
- EIF4A3 (P38919); Homo sapiens [Noble 2007]
- frh (Q1K502); Neurospora crassa, Neurospora crassa 74-OR23-1A, Neurospora crassa ATCC 24698, Neurospora crassa CBS 708.71, Neurospora crassa DSM 1257, Neurospora crassa FGSC 987 [Conrad 2016]
- G0RY84; Thermochaetoides thermophila, Thermochaetoides thermophila CBS 144.50, Thermochaetoides thermophila DSM 1495, Thermochaetoides thermophila IMI 039719 [Tauchert 2017]
- G0S0B9; Thermochaetoides thermophila, Thermochaetoides thermophila CBS 144.50, Thermochaetoides thermophila DSM 1495, Thermochaetoides thermophila IMI 039719 [Absmeier 2017]
- G0SBQ7; Thermochaetoides thermophila, Thermochaetoides thermophila DSM 1495 [Tauchert 2016]
- hel-1 (Q18212) (gene hel-1); Caenorhabditis elegans [Seo 2015]
- hel308 (O59025); Pyrococcus horikoshii, Pyrococcus horikoshii OT-3 [Zhang 2008]
- ISE2 (B9DFG3); Arabidopsis thaliana, Arabidopsis thaliana Col-0 [Bobik 2017]
- lmo1722 (Q8Y6G5) (gene lmo1722); Listeria monocytogenes, Listeria monocytogenes EGDe [Netterling 2012]
- MTR4 (P47047); Saccharomyces cerevisiae [Bernstein 2008]
- P03314; Yellow fever virus [Wu 2005]
- P05769; Murray Valley encephalitis virus [Leitao 2015]
- P14335; Kunjin virus [Leitao 2015]
- P26663; Hepacivirus C [Serebrov 2009]
- P27395; Japanese encephalitis virus [Yamashita 2008, Leitao 2015]
- P27958; Hepacivirus C [Hartjen 2009]
- p3 (Q67897) (RHBV); Rice hoja blanca tenuivirus, Rice hoja blanca tenuivirus RHBV [Schnettler 2009]
- PRP5 (P21372), MTR4 (P47047); Saccharomyces cerevisiae [Leitao 2015]
- Q9WPH5 (Q9WPH5: subtype 1b); Hepacivirus C [Beran 2009]
- Q9YS30 (CSFV); Classical swine fever virus CSFV [Wen 2009]
- Q9YS30 (Q9YS30: CSFV); Classical swine fever virus [Wen 2009]
- rep (P0C6X1); Human coronavirus 229E [Ivanov 2004]
- RH3 (Q8L7S8); Arabidopsis thaliana [Asakura 2012]
- RH3A (A0A1D6GDY8) (ZmRH3A); Zea mays [Asakura 2012]
- RH7 (Q39189); Arabidopsis thaliana [Liu 2016]
- rhlE (Q83DM8); Coxiella burnetii [Hicks 2011]
- RIGI (O95786), DDX19B (Q9UMR2); Homo sapiens [Leitao 2015]
- Rm62 (P19109); Drosophila melanogaster [Giraud 2018]
- SNRNP200 (O75643); Homo sapiens [Absmeier 2016, Absmeier 2017, Iwatani-Yoshihara 2017]
- Supv3l1 (Q80YD1); Mus musculus [Paul 2010]
- TAA_ctg0355a.00030 (N0E6R8) (stress-responsive wheat); Triticum aestivum [Zhang 2014]
- UPF1 (Q92900); Homo sapiens [Fiorini 2015, Gowravaram 2018]
- vlgA (B9VSG1); Schmidtea polychroa [Solana 2009]
- VRH1 (Q9M6R6); Vigna radiata var. radiata [Li 2001]

References:
[Kyono 2003] Kyono, K.; Miyashiro, M.; Taguchi, I. Characterization of ATPase activity of a hepatitis C virus NS3 helicase domain, and analysis involving mercuric reagents (2003), J. Biochem., 134, 505-511.
[Yon 2005] Yon, C.; Teramoto, T.; Mueller, N.; Phelan, J.; Ganesh, V.K.; Murthy, K.H.; Padmanabhan, R. Modulation of the nucleoside triphosphatase/RNA helicase and 5'-RNA triphosphatase activities of Dengue virus type 2 nonstructural protein 3 (NS3) by interaction with NS5, the RNA-dependent RNA polymerase (2005), J. Biol. Chem., 280, 27412-27419.
[Ivanov 2004] Ivanov, K.A.; Ziebuhr, J. Human coronavirus 229E nonstructural protein 13: characterization of duplex-unwinding, nucleoside triphosphatase, and RNA 5-triphosphatase activities (2004), J. Virol., 78, 7833-7838.
[Xu 2005] Xu, T.; Sampath, A.; Chao, A.; Wen, D.; Nanao, M.; Chene, P.; Vasudevan Subhash, G.; Lescar, J. Structure of the Dengue virus helicase/nucleoside triphosphatase catalytic domain at a resolution of 2.4 A (2005), J. Virol., 79, 10278-10288.
[Wang 2005] Wang, X.; Lee, W.M.; Watanabe, T.; Schwartz, M.; Janda, M.; Ahlquist, P. Brome mosaic virus 1a nucleoside triphosphatase/helicase domain plays crucial roles in recruiting RNA replication templates (2005), J. Virol., 79, 13747-13758.
[Yamashita 2008] Yamashita, T.; Unno, H.; Mori, Y.; Tani, H.; Moriishi, K.; Takamizawa, A.; Agoh, M.; Tsukihara, T.; Matsuura, Y. Crystal structure of the catalytic domain of Japanese encephalitis virus NS3 helicase/nucleoside triphosphatase at a resolution of 1.8 A (2008), Virology, 373, 426-436.
[De Colibus 2007] De Colibus, L.; Speroni, S.; Coutard, B.; Forrester, N.L.; Gould, E.; Canard, B.; Mattevi, A. Purification and crystallization of Kokobera virus helicase. (2007), Acta Crystallogr. Sect. F, 63, 193-195.
[Rodamilans 2007] Rodamilans, B.; Montoya, G. Expression, purification, crystallization and preliminary X-ray diffraction analysis of the DDX3 RNA helicase domain (2007), Acta Crystallogr. Sect. F, 63, 283-286.
[Rudolph 2009] Rudolph, M.G.; Wittmann, J.G.; Klostermeier, D. Crystallization and preliminary characterization of the Thermus thermophilus RNA helicase Hera C-terminal domain (2009), Acta Crystallogr. Sect. F, 65, 248-252.
[Diges 2005] Diges, C.M.; Uhlenbeck, O.C. Escherichia coli DbpA is a 3' -> 5' RNA helicase (2005), Biochemistry, 31; 44, 7903-7911.
[Yang 2005] Yang, Q.; Jankowsky, E. ATP- and ADP-dependent modulation of RNA unwinding and strand annealing activities by the DEAD-box protein DED1 (2005), Biochemistry, 44, 13591-13601.
[Abdelhaleem 2005] Abdelhaleem, M. RNA helicases: regulators of differentiation (2005), Clin. Biochem., 38, 499-503.
[Frick 2007] Frick, D.N. The hepatitis C virus NS3 protein: a model RNA helicase and potential drug target (2007), Curr. Issues Mol. Biol., 9, 1-20.
[Cordin 2004] Cordin, O.; Tanner, N.K.; Doere, M.; Linder, P.; Banroques, J. The newly discovered Q motif of DEAD-box RNA helicases regulates RNA-binding and helicase activity (2004), EMBO J., 23, 2478-2487.
[Luo 2008] Luo, D.; Xu, T.; Watson, R.P.; Scherer-Becker, D.; Sampath, A.; Jahnke, W.; Yeong, S.S.; Wang, C.H.; Lim, S.P.; Strongin, A.; Vasudevan, S.G.; Lescar, J. Insights into RNA unwinding and ATP hydrolysis by the flavivirus NS3 protein (2008), EMBO J., 27, 3209-3219.
[Lopez-Camarillo 2008] Lopez-Camarillo, C.; de la Luz Garcํa-Hernandez, M.; Marchat, L.A.; Luna-Arias, J.P.; Hernandez de la Cruz, O.; Mendoza, L.; Orozco, E. Entamoeba histolytica EhDEAD1 is a conserved DEAD-box RNA helicase with ATPase and ATP-dependent RNA unwinding activities (2008), Gene, 15, 19-31.
[Lee 1992] Lee, C.G.; Hurwitz, J. A new RNA helicase isolated from HeLa cells that catalytically translocates in the 3' to 5' direction. (1992), J. Biol. Chem., 267, 4398-4407.
[Shuman S. 1993] Shuman S. Vaccinia virus RNA helicase. Directionality and substrate specificity (1993), J. Biol. Chem., 268, 11798-11802.
[Flores-Rozas 1993] Flores-Rozas, H.; Hurwitz, J. Characterization of a new RNA helicase from nuclear extracts of HeLa cells which translocates in the 5' to 3' direction. (1993), J. Biol. Chem., 268, 21372-21383.
[Rogers 2001] Rogers, G.W.Jr.; Lima, W.F.; Merrick, W.C. Further characterization of the helicase activity of eIF4A. Substrate specificity (2001), J. Biol. Chem., 276, 12598-12608.
[Gutti 2008] Gutti, R.K.; Tsai-Morris, C.H.; Dufau, M.L. Gonadotropin-regulated testicular helicase (DDX25), an essential regulator of spermatogenesis, prevents testicular germ cell apoptosis (2008), J. Biol. Chem., 283, 17055-17064.
[Bernstein 2008] Bernstein, J.; Patterson, D.N.; Wilson, G.M.; Toth, E.A. Characterization of the essential activities of Saccharomyces cerevisiae Mtr4p, a 3'->5' helicase partner of the nuclear exosome (2008), J. Biol. Chem., 283, 4930-4942.
[Serebrov 2009] Serebrov, V.; Beran, R.K.; Pyle, A.M. Establishing a mechanistic basis for the large kinetic steps of the NS3 helicase. (2009), J. Biol. Chem., 284, 2512-2521.
[Leshchiner 2006] Leshchiner, A.D.; Solovyev, A.G.; Morozov, S.Y.; Kalinina, N.O. A minimal region in the NTPase/helicase domain of the TGBp1 plant virus movement protein is responsible for ATPase activity and cooperative RNA binding (2006), J. Gen. Virol., 87, 3087-3095.
[Talavera 2005] Talavera, M.A.; Matthews, E.E.; Eliason, W.K.; Sagi, I.; Wang, J.; Henn, A.; De La Cruz, E.M. Hydrodynamic characterization of the DEAD-box RNA helicase DbpA (2005), J. Mol. Biol., 355, 697-707.
[Henn 2008] Henn, A.; Cao, W.; Hackney, D.D.; De La Cruz, E.M. The ATPase cycle mechanism of the DEAD-box rRNA helicase, DbpA (2008), J. Mol. Biol., 377, 193-205.
[Belon 2009] Belon, C.A.; Frick, D.N. Fuel specificity of the hepatitis C virus NS3 helicase (2009), J. Mol. Biol., 388, 851-864.
[Gross 1998] Gross, C.H.; Shuman, S. The nucleoside triphosphatase and helicase activities of vaccinia virus NPH-II are essential for virus replication (1998), J. Virol., 72, 4729-4736.
[Wu 2005] Wu, J.; Bera, A.K.; Kuhn, R.J.; Smith, J.L. Structure of the Flavivirus helicase: implications for catalytic activity, protein interactions, and proteolytic processing (2005), J. Virol., 79, 10268-10277.
[Imamura 1998] Imamura, O.; Saiki, K.; Tani, T.; Ohshima, Y.; Sugawara, M.; Furuichi. Y. Cloning and characterization of a human DEAH-box RNA helicase, a functional homolog of fission yeast Cdc28/Prp8 (1998), Nucleic Acids Res., 26, 2063-2068.
[Välineva 2006] Välineva, T.; Yang, J.; Silvennoinen, O. Characterization of RNA helicase A as component of STAT6-dependent enhanceosome (2006), Nucleic Acids Res., 34, 3938-3946.
[Singh 2009] Singh, M.; Srivastava, K.K.; Bhattacharya, S.M. Molecular cloning and characterization of a novel immunoreactive ATPase/RNA helicase in human filarial parasite Brugia malayi (2009), Parasitol. Res., 104, 753-761.
[Li 2001] Li, S.C.; Chung, M.C.; Chen, C.S. Cloning and characterization of a DEAD box RNA helicase from the viable seedlings of aged mung bean (2001), Plant Mol. Biol., 47, 761-770.
[Noble 2007] Noble, C.G.; Song, H. MLN51 stimulates the RNA-helicase activity of eIF4AIII (2007), PLoS One, 21, e303.
[Wen 2009] Wen, G.; Xue, J.; Shen, Y.; Zhang, C.; Pan, Z. Characterization of classical swine fever virus (CSFV) nonstructural protein 3 (NS3) helicase activity and its modulation by CSFV RNA-dependent RNA polymerase (2009), Virus Res., 141, 63-70.
[Lescar 2008] Lescar, J.; Luo, D.; Xu, T.; Sampath, A.; Lim, S.P.; Canard, B.; Vasudevan, S.G. Towards the design of antiviral inhibitors against flaviviruses: the case for the multifunctional NS3 protein from Dengue virus as a target (2008), Antiviral Res., 80, 94-101.
[Borowski 2008] Borowski, P.; Heising, M.V.; Miranda, I.B.; Liao, C.L.; Choe, J.; Baier, A. Viral NS3 helicase activity is inhibited by peptides reproducing the Arg-rich conserved motif of the enzyme (motif VI) (2008), Biochem. Pharmacol., 76, 28-38.
[Mukovnya 2008] Mukovnya, A.V.; Tunitskaya, V.L.; Khandazhinskaya, A.L.; Golubeva, N.A.; Zakirova, N.F.; Ivanov, A.V.; Kukhanova, M.K.; Kochetkov, S.N. Hepatitis C virus helicase/NTPase: an efficient expression system and new inhibitors (2008), Biochemistry (Moscow), 73, 660-668.
[Hartjen 2009] Hartjen, P.; Medom, B.K.; Reinholz, M.; Borowski, P.; Baier, A. Regulation of the biochemical function of motif VI of HCV NTPase/helicase by the conserved Phe-loop (2009), Biochimie, 91, 252-260.
[Schnettler 2009] Schnettler, E.; de Vries, W.; Hemmes, H.; Haasnoot, J.; Kormelink, R.; Goldbach, R.; Berkhout, B. The NS3 protein of rice hoja blanca virus complements the RNAi suppressor function of HIV-1 Tat (2009), EMBO Rep., 10, 258-263.
[Wang 2009a] Wang, C.C.; Huang, Z.S.; Chiang, P.L.; Chen, C.T.; Wu, H.N. Analysis of the nucleoside triphosphatase, RNA triphosphatase, and unwinding activities of the helicase domain of dengue virus NS3 protein (2009), FEBS Lett., 583, 691-696.
[Beran 2008] Beran, R.K.; Pyle, A.M. Hepatitis C viral NS3-4A protease activity is enhanced by the NS3 helicase (2008), J. Biol. Chem., 283, 29929-29937.
[Worrall 2008] Worrall, J.A.; Howe, F.S.; McKay, A.R.; Robinson, C.V.; Luisi, B.F. Allosteric activation of the ATPase activity of the Escherichia coli RhlB RNA helicase (2008), J. Biol. Chem., 283, 5567-5576.
[Beran 2009] Beran, R.K.; Lindenbach, B.D.; Pyle, A.M. The NS4A protein of hepatitis C virus promotes RNA-coupled ATP hydrolysis by the NS3 helicase (2009), J. Virol., 83, 3268-3275.
[Theissen 2008] Theissen, B.; Karow, A.R.; Koehler, J.; Gubaev, A.; Klostermeier, D. Cooperative binding of ATP and RNA induces a closed conformation in a DEAD box RNA helicase (2008), Proc. Natl. Acad. Sci. USA, 105, 548-553.
[Feito 2008] Feito, M.J.; Gomez-Gutierrez, J.; Ayora, S.; Alonso, J.C.; Peterson, D.; Gavilanes, F. Insights into the oligomerization state-helicase activity relationship of West Nile virus NS3 NTPase/helicase (2008), Virus Res., 135, 166-174.
[Shimada 2009] Shimada, Y.; Fukuda, W.; Akada, Y.; Ishida, M.; Nakayama, J.; Imanaka, T.; Fujiwara, S. Property of cold inducible DEAD-box RNA helicase in hyperthermophilic archaea (2009), Biochem. Biophys. Res. Commun., 389, 622-627.
[Tani 2010] Tani, H.; Fujita, O.; Furuta, A.; Matsuda, Y.; Miyata, R.; Akimitsu, N.; Tanaka, J.; Tsuneda, S.; Sekiguchi, Y.; Noda, N. Real-time monitoring of RNA helicase activity using fluorescence resonance energy transfer in vitro (2010), Biochem. Biophys. Res. Commun., 393, 131-136.
[Tang 2009] Tang, W.; You, W.; Shi, F.; Qi, T.; Wang, L.; Djouder, Z.; Liu, W.; Zeng, X. RNA helicase A acts as a bridging factor linking nuclear beta-actin with RNA polymerase II (2009), Biochem. J., 420, 421-428.
[Hahn 2010] Hahn, D.; Beggs, J.D. Brr2p RNA helicase with a split personality: insights into structure and function (2010), Biochem. Soc. Trans., 38, 1105-1109.
[Sato 2010] Sato, H.; Tsai-Morris, C.H.; Dufau, M.L. Relevance of gonadotropin-regulated testicular RNA helicase (GRTH/DDX25) in the structural integrity of the chromatoid body during spermatogenesis (2010), Biochim. Biophys. Acta, 1803, 534-543.
[Wang 2009b] Wang, H.; Gao, X.; Huang, Y.; Yang, J.; Liu, Z.R. P68 RNA helicase is a nucleocytoplasmic shuttling protein (2009), Cell Res., 19, 1388-1400.
[Wilson 2010] Wilson, J.M.; Martinez-De Luna, R.I.; El Hodiri, H.M.; Smith, R.; King, M.W.; Mescher, A.L.; Neff, A.W.; Belecky-Adams, T.L. RNA helicase Ddx39 is expressed in the developing central nervous system, limb, otic vesicle, branchial arches and facial mesenchyme of Xenopus laevis (2010), Gene Expr. Patterns, 10, 44-52.
[Shi 2010] Shi, M.; Collett, M.; Loros, J.J.; Dunlap, J.C. FRQ-interacting RNA helicase mediates negative and positive feedback in the Neurospora circadian clock (2010), Genetics, 184, 351-361.
[Solana 2009] Solana, J.; Romero, R. SpolvlgA is a DDX3/PL10-related DEAD-box RNA helicase expressed in blastomeres and embryonic cells in planarian embryonic development (2009), Int. J. Biol. Sci., 5, 64-73.
[Collins 2009] Collins, R.; Karlberg, T.; Lehtioe, L.; Schuetz, P.; van den Berg, S.; Dahlgren, L.G.; Hammarstroem, M.; Weigelt, J.; Schueler, H. The DEXD/H-box RNA helicase DDX19 is regulated by an alpha-helical switch (2009), J. Biol. Chem., 284, 10296-10300.
[Tsai-Morris 2010] Tsai-Morris, C.H.; Sheng, Y.; Gutti, R.; Li, J.; Pickel, J.; Dufau, M.L. Gonadotropin-regulated testicular RNA helicase (GRTH/DDX25) gene: cell-specific expression and transcriptional regulation by androgen in transgenic mouse testis (2010), J. Cell. Biochem., 109, 1142-1147.
[Schuetz 2010] Schuetz, P.; Wahlberg, E.; Karlberg, T.; Hammarstroem, M.; Collins, R.; Flores, A.; Schueler, H. Crystal structure of human RNA helicase A (DHX9): structural basis for unselective nucleotide base binding in a DEAD-box variant protein (2010), J. Mol. Biol., 400, 768-782.
[Prakash 2010] Prakash, J.S.; Krishna, P.S.; Sirisha, K.; Kanesaki, Y.; Suzuki, I.; Shivaji, S.; Murata, N. An RNA helicase, CrhR, regulates the low-temperature-inducible expression of heat-shock genes groES, groEL1 and groEL2 in Synechocystis sp. PCC 6803 (2010), Microbiology, 156, 442-451.
[Minshall 2009] Minshall, N.; Kress, M.; Weil, D.; Standart, N. Role of p54 RNA helicase activity and its C-terminal domain in translational repression, P-body localization and assembly (2009), Mol. Biol. Cell, 20, 2464-2472.
[Bolinger 2010] Bolinger, C.; Sharma, A.; Singh, D.; Yu, L.; Boris-Lawrie, K. RNA helicase A modulates translation of HIV-1 and infectivity of progeny virions (2010), Nucleic Acids Res., 38, 1686-1696.
[Despins 2010] Despins, S.; Issur, M.; Bougie, I.; Bisaillon, M. Deciphering the molecular basis for nucleotide selection by the West Nile virus RNA helicase (2010), Nucleic Acids Res., 38, 5493-5506.
[Carter 2010] Carter, C.L.; Lin, C.; Liu, C.Y.; Yang, L.; Liu, Z.R. Phosphorylated p68 RNA helicase activates Snail1 transcription by promoting HDAC1 dissociation from the Snail1 promoter (2010), Oncogene, 29, 5427-5436.
[Paul 2010] Paul, E.; Kielbasinski, M.; Sedivy, J.M.; Murga-Zamalloa, C.; Khanna, H.; Klysik, J.E. Widespread expression of the Supv3L1 mitochondrial RNA helicase in the mouse (2010), Transgenic Res., 19, 691-701.
[Sireesha 2012] Sireesha, K.; Radharani, B.; Krishna, P.S.; Sreedhar, N.; Subramanyam, R.; Mohanty, P.; Prakash, J.S. RNA helicase, CrhR is indispensable for the energy redistribution and the regulation of photosystem stoichiometry at low temperature in Synechocystis sp. PCC6803 (2012), Biochim. Biophys. Acta, 1817, 1525-1536.
[Yajima 2011] Yajima, M.; Wessel, G.M. The DEAD-box RNA helicase Vasa functions in embryonic mitotic progression in the sea urchin (2011), Development, 138, 2217-2222.
[Xu 2011] Xu, R.R.; Qi, S.D.; Lu, L.T.; Chen, C.T.; Wu, C.A.; Zheng, C.C. A DExD/H box RNA helicase is important for K+ deprivation responses and tolerance in Arabidopsis thaliana (2011), FEBS J., 278, 2296-2306.
[Hicks 2011] Hicks, L.D.; Warrier, I.; Raghavan, R.; Minnick, M.F. Ribozyme stability, exon skipping, and a potential role for RNA helicase in group I intron splicing by Coxiella burnetii (2011), J. Bacteriol., 193, 5292-5299.
[Ranji 2011] Ranji, A.; Shkriabai, N.; Kvaratskhelia, M.; Musier-Forsyth, K.; Boris-Lawrie, K. Features of double-stranded RNA-binding domains of RNA helicase A are necessary for selective recognition and translation of complex mRNAs (2011), J. Biol. Chem., 286, 5328-5337.
[Choi 2012] Choi, Y.J.; Lee, S.G. The DEAD-box RNA helicase DDX3 interacts with DDX5, co-localizes with it in the cytoplasm during the G2/M phase of the cycle, and affects its shuttling during mRNP export (2012), J. Cell. Biochem., 113, 985-996.
[Rowland 2011] Rowland, J.G.; Simon, W.J.; Prakash, J.S.; Slabas, A.R. Proteomics reveals a role for the RNA helicase crhR in the modulation of multiple metabolic pathways during cold acclimation of Synechocystis sp. PCC6803 (2011), J. Proteome Res., 10, 3674-3689.
[Kar 2011] Kar, A.; Fushimi, K.; Zhou, X.; Ray, P.; Shi, C.; Chen, X.; Liu, Z.; Chen, S.; Wu, J.Y. RNA helicase p68 (DDX5) regulates tau exon 10 splicing by modulating a stem-loop structure at the 5 splice site (2011), Mol. Cell. Biol., 31, 1812-1821.
[Booy 2012] Booy, E.P.; Meier, M.; Okun, N.; Novakowski, S.K.; Xiong, S.; Stetefeld, J.; McKenna, S.A. The RNA helicase RHAU (DHX36) unwinds a G4-quadruplex in human telomerase RNA and promotes the formation of the P1 helix template boundary (2012), Nucleic Acids Res., 40, 4110-4124.
[Chi 2012] Chi, W.; He, B.; Mao, J.; Li, Q.; Ma, J.; Ji, D.; Zou, M.; Zhang, L. The function of RH22, a DEAD RNA helicase, in the biogenesis of the 50S ribosomal subunits of Arabidopsis chloroplasts (2012), Plant Physiol., 158, 693-707.
[Salman-Dilgimen 2011] Salman-Dilgimen, A.; Hardy, P.; Dresser, A.; Chaconas, G. HrpA, a Deah-Box RNA helicase, is involved in global gene regulation in the Lyme disease spirochete (2011), PLoS ONE, 6, e22168.
[Manojlovic 2012] Manojlovic, Z.; Stefanovic, B. A novel role of RNA helicase A in regulation of translation of type I collagen mRNAs (2012), RNA, 18, 321-334.
[Xing 2014] Xing, L.; Niu, M.; Zhao, X.; Kleiman, L. Different activities of the conserved lysine residues in the double-stranded RNA binding domains of RNA helicase A in vitro and in the cell (2014), Biochim. Biophys. Acta, 1840, 2234-2243.
[Chen 2014] Chen, G.; Liu, C.H.; Zhou, L.; Krug, R.M. Cellular DDX21 RNA helicase inhibits influenza A virus replication but is counteracted by the viral NS1 protein (2014), Cell Host Microbe, 15, 484-493.
[Hug 2014] Hug, N.; Caceres, J.F. The RNA helicase DHX34 activates NMD by promoting a transition from the surveillance to the decay-inducing complex (2014), Cell Rep., 8, 1845-1856.
[Leitao 2015] Leitao, A.L.; Costa, M.C.; Enguita, F.J. Unzippers, resolvers and sensors: a structural and functional biochemistry tale of RNA helicases (2015), Int. J. Mol. Sci., 16, 2269-2293.
[Netterling 2012] Netterling, S.; Vaitkevicius, K.; Nord, S.; Johansson, J. A Listeria monocytogenes RNA helicase essential for growth and ribosomal maturation at low temperatures uses its C terminus for appropriate interaction with the ribosome (2012), J. Bacteriol., 194, 4377-4385.
[Guo 2015] Guo, M.; Hundseth, K.; Ding, H.; Vidhyasagar, V.; Inoue, A.; Nguyen, C.H.; Zain, R.; Lee, J.S.; Wu, Y. A distinct triplex DNA unwinding activity of ChlR1 helicase (2015), J. Biol. Chem., 290, 5174-5189.
[Fiorini 2015] Fiorini, F.; Bagchi, D.; Le Hir, H.; Croquette, V. Human Upf1 is a highly processive RNA helicase and translocase with RNP remodelling activities (2015), Nat. Commun., 6, 7581.
[Erkizan 2015] Erkizan, H.V.; Schneider, J.A.; Sajwan, K.; Graham, G.T.; Griffin, B.; Chasovskikh, S.; Youbi, S.E.; Kallarakal, A.; Chruszcz, M.; Padmanabhan, R.; Casey, J.L.; Ueren, A.; Toretsky, J.A. RNA helicase A activity is inhibited by oncogenic transcription factor EWS-FLI1 (2015), Nucleic Acids Res., 43, 1069-1080.
[Nicklas 2015] Nicklas, S.; Okawa, S.; Hillje, A.L.; Gonzalez-Cano, L.; Del Sol, A.; Schwamborn, J.C. The RNA helicase DDX6 regulates cell-fate specification in neural stem cells via miRNAs (2015), Nucleic Acids Res., 43, 2638-2654.
[Zhang 2014] Zhang, X.; Zhao, X.; Feng, C.; Liu, N.; Feng, H.; Wang, X.; Mu, X.; Huang, L.; Kang, Z. The cloning and characterization of a DEAD-Box RNA helicase from stress-responsive wheat (2014), Physiol. Mol. Plant Pathol., 88, 36-42.
[Asakura 2012] Asakura, Y.; Galarneau, E.; Watkins, K.P.; Barkan, A.; van Wijk, K.J. Chloroplast RH3 DEAD box RNA helicases in maize and Arabidopsis function in splicing of specific group II introns and affect chloroplast ribosome biogenesis (2012), Plant Physiol., 159, 961-974.
[Seo 2015] Seo, M.; Seo, K.; Hwang, W.; Koo, H.J.; Hahm, J.H.; Yang, J.S.; Han, S.K.; Hwang, D.; Kim, S.; Jang, S.K.; Lee, Y.; Nam, H.G.; Lee, S.J. RNA helicase HEL-1 promotes longevity by specifically activating DAF-16/FOXO transcription factor signaling in Caenorhabditis elegans (2015), Proc. Natl. Acad. Sci. USA, 112, E4246-E4255.
[Zhang 2008] Zhang, X.; Nakashima, T.; Kakuta, Y.; Yao, M.; Tanaka, I.; Kimura, M. Crystal structure of an archaeal Ski2p-like protein from Pyrococcus horikoshii OT3 (2008), Protein Sci., 17, 136-145 .
[Tauchert 2016] Tauchert, M.J.; Ficner, R. Structural analysis of the spliceosomal RNA helicase Prp28 from the thermophilic eukaryote Chaetomium thermophilum (2016), Acta crystallogr. Sect. F, 72, 409-416 .
[Chen 2018] Chen, X.; Wang, C.; Zhang, X.; Tian, T.; Zang, J. Crystal structures of the N-terminal domain of the Staphylococcus aureus DEAD-box RNA helicase CshA and its complex with AMP (2018), Acta Crystallogr. Sect. F, 74, 704-709 .
[Felisberto-Rodrigues 2019] Felisberto-Rodrigues, C.; Thomas, J.C.; McAndrew, C.; Le Bihan, Y.V.; Burke, R.; Workman, P.; van Montfort, R.L.M. Structural and functional characterisation of human RNA helicase DHX8 provides insights into the mechanism of RNA-stimulated ADP release (2019), Biochem. J., 476, 2521-2543 .
[Xie 2018] Xie, Q.; Liu, J.; Shan, Y.; Wang, S.; Liu, F. Substrate determinants for unwinding activity of the DExH/D-Box protein RNA helicase A (2018), Biochemistry, 57, 6662-6668 .
[Moore 2017] Moore, A.F.; Gentry, R.C.; Koculi, E. DbpA is a region-specific RNA helicase (2017), Biopolymers, 107, e23001 .
[Giraud 2018] Giraud, G.; Terrone, S.; Bourgeois, C.F. Functions of DEAD box RNA helicases DDX5 and DDX17 in chromatin organization and transcriptional regulation (2018), BMB Rep., 51, 613-622 .
[Absmeier 2016] Absmeier, E.; Santos, K.F.; Wahl, M.C. Functions and regulation of the Brr2 RNA helicase during splicing (2016), Cell Cycle, 15, 3362-3377 .
[Absmeier 2017] Absmeier, E.; Becke, C.; Wollenhaupt, J.; Santos, K.F.; Wahl, M.C. Interplay of cis- and trans-regulatory mechanisms in the spliceosomal RNA helicase Brr2 (2017), Cell Cycle, 16, 100-112 .
[Tauchert 2017] Tauchert, M.J.; Fourmann, J.B.; Luehrmann, R.; Ficner, R. Structural insights into the mechanism of the DEAH-box RNA helicase Prp43 (2017), eLife, 6, e21510 .
[Conrad 2016] Conrad, K.S.; Hurley, J.M.; Widom, J.; Ringelberg, C.S.; Loros, J.J.; Dunlap, J.C.; Crane, B.R. Structure of the frequency-interacting RNA helicase a protein interaction hub for the circadian clock (2016), EMBO J., 35, 1707-1719 .
[Leone 2017] Leone, S.; Baer, D.; Slabber, C.F.; Dalcher, D.; Santoro, R. The RNA helicase DHX9 establishes nucleolar heterochromatin, and this activity is required for embryonic stem cell differentiation (2017), EMBO Rep., 18, 1248-1262 .
[Cusumano 2019] Cusumano, P.; Damulewicz, M.; Carbognin, E.; Caccin, L.; Puricella, A.; Specchia, V.; Bozzetti, M.P.; Costa, R.; Mazzotta, G.M. The RNA helicase BELLE is involved in circadian rhythmicity and in transposons regulation in Drosophila melanogaster (2019), Front. Physiol., 10, 133 .
[Kim 2016] Kim, S.; Corvaglia, A.R.; Leo, S.; Cheung, A.; Francois, P. Characterization of RNA helicase CshA and its role in protecting mRNAs and small RNAs of Staphylococcus aureus strain Newman (2016), Infect. Immun., 84, 833-844 .
[Intile 2015] Intile, P.J.; Balzer, G.J.; Wolfgang, M.C.; Yahr, T.L. The RNA helicase DeaD stimulates ExsA translation to promote expression of the Pseudomonas aeruginosa type III secretion system (2015), J. Bacteriol., 197, 2664-2674 .
[Hashemi 2019] Hashemi, V.; Masjedi, A.; Hazhir-Karzar, B.; Tanomand, A.; Shotorbani, S.S.; Hojjat-Farsangi, M.; Ghalamfarsa, G.; Azizi, G.; Anvari, E.; Baradaran, B.; Jadidi-Niaragh, F. The role of DEAD-box RNA helicase p68 (DDX5) in the development and treatment of breast cancer (2019), J. Cell. Physiol., 234, 5478-5487 .
[Iwatani-Yoshihara 2017] Iwatani-Yoshihara, M.; Ito, M.; Klein, M.G.; Yamamoto, T.; Yonemori, K.; Tanaka, T.; Miwa, M.; Morishita, D.; Endo, S.; Tjhen, R.; Qin, L.; Nakanishi, A.; Maezaki, H.; Kawamoto, T. Discovery of allosteric inhibitors targeting the spliceosomal RNA helicase Brr2 (2017), J. Med. Chem., 60, 5759-5771 .
[Aryanpur 2019] Aryanpur, P.P.; Renner, D.M.; Rodela, E.; Mittelmeier, T.M.; Byrd, A.; Bolger, T.A. The DEAD-box RNA helicase Ded1 has a role in the translational response to TORC1 inhibition (2019), Mol. Biol. Cell, 30, 2171-2184 .
[De 2015] De, I.; Bessonov, S.; Hofele, R.; dos Santos, K.; Will, C.L.; Urlaub, H.; Luehrmann, R.; Pena, V. The RNA helicase Aquarius exhibits structural adaptations mediating its recruitment to spliceosomes (2015), Nat. Struct. Mol. Biol., 22, 138-144 .
[Gowravaram 2018] Gowravaram, M.; Bonneau, F.; Kanaan, J.; Maciej, V.D.; Fiorini, F.; Raj, S.; Croquette, V.; Le Hir, H.; Chakrabarti, S. A conserved structural element in the RNA helicase UPF1 regulates its catalytic activity in an isoform-specific manner (2018), Nucleic Acids Res., 46, 2648-2659 .
[Bobik 2017] Bobik, K.; McCray, T.N.; Ernest, B.; Fernandez, J.C.; Howell, K.A.; Lane, T.; Staton, M.; Burch-Smith, T.M. The chloroplast RNA helicase ISE2 is required for multiple chloroplast RNA processing steps in Arabidopsis thaliana (2017), Plant J., 91, 114-131 .
[Bennett 2018] Bennett, A.H.; ODonohue, M.F.; Gundry, S.R.; Chan, A.T.; Widrick, J.; Draper, I.; Chakraborty, A.; Zhou, Y.; Zon, L.I.; Gleizes, P.E.; Beggs, A.H.; Gupta, V.A. RNA helicase, DDX27 regulates skeletal muscle growth and regeneration by modulation of translational processes (2018), PLoS Genet., 14, e1007226 .
[Liu 2016] Liu, Y.; Tabata, D.; Imai, R. A cold-inducible DEAD-Box RNA helicase from Arabidopsis thaliana regulates plant growth and development under low temperature (2016), PLoS ONE, 11, e0154040 .
[Szappanos 2018] Szappanos, D.; Tschismarov, R.; Perlot, T.; Westermayer, S.; Fischer, K.; Platanitis, E.; Kallinger, F.; Novatchkova, M.; Lassnig, C.; Mueller, M.; Sexl, V.; Bennett, K.L.; Foong-Sobis, M.; Penninger, J.M.; Decker, T. The RNA helicase DDX3X is an essential mediator of innate antimicrobial immunity (2018), PLoS Pathog., 14, e1007397 .
[Giraud 2015] Giraud, C.; Hausmann, S.; Lemeille, S.; Prados, J.; Redder, P.; Linder, P. The C-terminal region of the RNA helicase CshA is required for the interaction with the degradosome and turnover of bulk RNA in the opportunistic pathogen Staphylococcus aureus (2015), RNA Biol., 12, 658-674 .
[Xu 2017] Xu, L.; Wang, L.; Peng, J.; Li, F.; Wu, L.; Zhang, B.; Lv, M.; Zhang, J.; Gong, Q.; Zhang, R.; Zuo, X.; Zhang, Z.; Wu, J.; Tang, Y.; Shi, Y. Insights into the structure of dimeric RNA helicase CsdA and indispensable role of its C-terminal regions (2017), Structure, 25, 1795-1808.e5 .